Esterase YjfP (yjfP, b4190, UniProt P39298)

Organism: Escherichia coli K-12 MG1655
EC: 3.1.-.-
General function: metabolic process
Specific function: Displays esterase activity toward palmitoyl-CoA and pNP-butyrate.

Gene Ontology
Function: hydrolase activity; metabolic process